MNXR135297: reaction in the MetaNetX namespace

Reaction: AH2 (MNXM1102421) + H2 (MNXM1108018) + CO2 (MNXM13) + 4-Hydroxyphenylacetaldoxime (MNXM725975) = A (MNXM35) + N-hydroxy-L-tyrosine (MNXM731390)
Not balanced or not checked.

The same reaction in each source database:
- ModelSEED rxn06593: N-Hydroxy-L-tyrosine + A = CO2 + 4-Hydroxyphenylacetaldoxime + AH2 + H2
